Reaction: 4 5'-deoxyadenosine + a parallel glycerol dibiphytanyl glycerol tetraether phospholipid + 4 L-methionine + 2 Acceptor = 4 S-adenosyl-L-methionine + 2 a diether phospholipid + 2 a reduced two electron carrier
Not balanced or not checked.
Compounds:
- 5'-deoxyadenosine (MNXM1103313; chebi:17319), C10H13N5O3, charge 0, SMILES C[C@H]1O[C@@H](N2C=NC3=C2N=CN=C3N)[C@H](O)[C@@H]1O
- a parallel glycerol dibiphytanyl glycerol tetraether phospholipid (MNXM1563033; metacycM:Parallel-GDGT-Phospholipids), C6H10O12P2*6, charge -2, SMILES [*]OP(=O)([O-])OC[C@@H]1CO[*][*]OC[C@@H](COP(=O)([O-])O[*])O[*][*]O1
- L-methionine (MNXM738804; chebi:57844), C5H11NO2S, charge 0, SMILES CSCC[C@H]([NH3+])C(=O)[O-]
- Acceptor (MNXM8975; keggC:C00028)
- S-adenosyl-L-methionine (MNXM1363767; chebi:59789), C15H23N6O5S, charge 1, SMILES C[S+](CC[C@H]([NH3+])C(=O)[O-])C[C@H]1O[C@@H](N2C=NC3=C2N=CN=C3N)[C@H](O)[C@@H]1O
- a diether phospholipid (MNXM1562852; metacycM:Diether-Phospholipids), C3H5O6P*3, charge -1, SMILES [*]OC[C@@H](COP(=O)([O-])O[*])O[*]
- a reduced two electron carrier (MNXM36; metacycM:Donor-H2), H4*, charge 0, SMILES [H][*]([H])([H])[H]

The same reaction in each source database:
- MetaCyc: 2 a diether phospholipid + 4 S-adenosyl-L-methionine + 2 a reduced two electron carrier => a parallel glycerol dibiphytanyl glycerol tetraether phospholipid + 4 L-methionine + 4 5'-deoxyadenosine + 4 H+ + 2 an oxidized electron carrier

Names: tetraether lipid synthase
EC numbers: 1.21.98.5 (tetraether lipid synthase)
Source identifiers: MetaCyc RXN-23650
MetaNetX MNXR200188
